Pathway figure: Biosynthesis of DNA-Alkylating Antitumor Natural Products
Paper: Biosynthesis of DNA-Alkylating Antitumor Natural Products. Qiu-Yue Nie, et al. Molecules. 2022 Oct;27(19):6387. PMC9570651, F11

Caption: Proposed biosynthetic pathway of mitomycins.
